Relations of Homo sapiens OR2A25 in Comparative Toxicogenomics Database, through Pathway Commons

OR2A25 is affected by propanal [PMID 26079696].